DAAM1: pathway-derived functional interactions
Reactome functional interaction network. Organism: Homo sapiens.

DAAM1 acts on [activation, same complex, shared input] RHOA.
DAAM1 is functionally linked, without direction, to [same complex, shared input] DVL1, DVL2, DVL3, PFN1, RHOB, RHOC.